Vitamin B1 (thiamine) metabolism in Lactiplantibacillus plantarum
Subsystem of Ankrah2021 - Genome scale metabolic model of Drosophila gut microbe Lactobacillus plantarum (BioModels MODEL2002040006), a genome-scale metabolic model of Lactiplantibacillus plantarum. It holds 1 reaction and 1 gene.

1. Thiazole phosphate synthesis
   MPT synthase sulfurylated small subunit (MoaD-SH) + 1-deoxy-D-xylulose 5-phosphate + Glycine + Nicotinamide adenine dinucleotide phosphate => 4-Methyl-5-(2-phosphoethyl)-thiazole + MPT synthase small subunit MoaD + CO2 + 2 H2O + 2 H+ + Nicotinamide adenine dinucleotide phosphate - reduced  (cytoplasm)
   Genes: no_DmCS_equivalent